Reaction: H+ + NADPH + Ubiquinone-1 <-> NADP+ + Ubiquinol (SABIO-RK)

Homo sapiens: carbonyl reductase (NADPH) (EC 1.1.1.184), CBR1 (P16152). Source: Purification and properties of an NADPH-dependent carbonyl reductase from human brain. Relationship to prostaglandin 9-ketoreductase and xenobiotic ketone reductase (PMID 7005231).
  - Ubiquinone-1 + NADPH + H+ => NADP+ + Ubiquinol; tissue brain; rate law Michaelis-Menten; pH 6.5, 25 °C; concentration(NADPH) 8e-05 M, Km(Ubiquinone-1) 1.5e-05 M
  - H+ + Ubiquinone-1 + NADPH => NADP+ + Ubiquinol; tissue brain; rate law Michaelis-Menten; pH 6.5, 25 °C; Km(Ubiquinone-1) 1.7e-05 M, concentration(NADPH) 8e-05 M
  - Ubiquinone-1 + NADPH + H+ => NADP+ + Ubiquinol; tissue brain; rate law Michaelis-Menten; pH 6.5, 25 °C; concentration(NADPH) 8e-05 M, Km(Ubiquinone-1) 1.6e-05 M
Plasmodium yoelii yoelii: NADH dehydrogenase (quinone) (EC 1.6.5.11).
  - Ubiquinone-1 + H+ + NADPH => Ubiquinol + NADP+; rate law Michaelis-Menten; pH 8, 25 °C; concentration(unknown compound) 0.006 mg/ml, concentration(Ubiquinone-1) 0.0001 M, Vmax 7.4e-07 ± 9e-08 katal g^-1, Km(NADPH) 0.000157 ± 3.3e-05 M, concentration(NADPH) 0 to 0.0002 M